N-acetylmuramate degradation in Bacillus cereus (strain ATCC 10987 / NRS 248)

Class: Amino-sugar metabolism

Member: N-acetylmuramic acid 6-phosphate etherase, gene murQ (BCE_0913), UniProt Q73D01, EC 4.2.1.126
  N-acetyl-D-muramate 6-phosphate + H2O = N-acetyl-D-glucosamine 6-phosphate + (R)-lactate [RHEA:26410]
  Evidence for the pathway: by sequence model
